MNXR194570: reaction in the MetaNetX namespace

Reaction: butanoyl-CoA + serotonin = H(+) + N-butanoylserotonin + CoA
Mass and charge balanced.

The same reaction in each source database:
- Rhea 66164: serotonin + butanoyl-CoA = N-butanoylserotonin + CoA + H(+)
